Automatic matches of the figure's words to Homo sapiens gene names (unchecked): DECR1, COX8A, CPOX, COX5A, COX5B, COX6C, COX7C, COX4I1, COX4I2, COX6A1, COX6A2, COX6B1, COX6B2, COX7A1, COX7A2, COX7B, COX7B2, COX8C, ATP8A2

Caption: The effects of Cu-deficiency on the metabolic profile of CHO cells. Adapted from reference [] (COX—cytochrome C oxydase, ETC—electron transport chain, ROS—reactive oxygen species, PPP—pentose phosphate pathway, NADPH—nicotinamide adenine dinucleotide phosphate, NAD+—nicotinamide adenine dinucleotide, ATP—adenosine triphosphoate).
Paper: Modulation of Intracellular Copper Levels as the Mechanism of Action of Anticancer Copper Complexes: Clinical Relevance. Maria V. Babak, et al. Biomedicines. 2021 Aug;9(8):852. PMC8389626, F2
Pathway figure: Intracellular Copper Levels as the Mechanism of Action of Anticancer Copper Complexes: Clinical Relevance
